Organism: Mycobacteroides abscessus (strain ATCC 19977 / DSM 44196 / CCUG 20993 / CIP 104536 / JCM 13569 / NCTC 13031 / TMC 1543 / L948) (Mycobacterium abscessus)

Sub-pathway: (S)-dihydroorotate from bicarbonate
Step 2 of 3: Aspartate carbamoyltransferase catalytic subunit, gene pyrB (MAB_2831c), UniProt B1MCD9, EC 2.1.3.2
  carbamoyl phosphate + L-aspartate = N-carbamoyl-L-aspartate + phosphate + H(+) [RHEA:20013]
  Evidence for the pathway: by sequence model

Sub-pathway: orotate from (S)-dihydroorotate (quinone route)
Step 1 of 1: Dihydroorotate dehydrogenase (quinone), gene pyrD (MAB_2104c), UniProt B1MPD4, EC 1.3.5.2
  (S)-dihydroorotate + a quinone = orotate + a quinol [RHEA:30187]
  Cofactors: FMN
  Location: Cell membrane; Peripheral membrane protein
  Evidence for the pathway: by sequence model

Pathway: UMP biosynthesis via de novo pathway (pyrimidine metabolism) in Mycobacteroides abscessus (strain ATCC 19977 / DSM 44196 / CCUG 20993 / CIP 104536 / JCM 13569 / NCTC 13031 / TMC 1543 / L948) (Mycobacterium abscessus).
